Itpkc, inositol-trisphosphate 3-kinase C (Rattus norvegicus)
============================================================

Lipid-related gene in the LIPID MAPS Proteome Database (LMP013295). Gene ID 308451. UniProt Q80ZG2.

Alternate names: inositol-trisphosphate 3-kinase C; IP3K C; IP3K-C; IP3 3-kinase C; insP 3-kinase C; inositol 1,4,5-trisphosphate 3-kinase C;
Map Location: 1q21
EC Number: 2.7.1.127
Summary: kinase involved in converting inositol 1,4,5-trisphosphate to inositol 1,3,4,5-tetrakisphosphate [RGD, Feb 2006]
Biophysicochemical Properties: Kinetic parameters: KM=0.2 uM for Ins(1,4,5)P3 ; KM=1.5 uM for Ins(2,4,5)P3 ; KM=33 uM for ATP ;
Catalytic Activity: ATP + 1D-myo-inositol 1,4,5-trisphosphate = ADP + 1D-myo-inositol 1,3,4,5-tetrakisphosphate.
Enzyme Regulation: Activated by Ca(2+)/calmodulin. Inhibited by high concentrations of the substrate Ins(1,2,4)P3, and allosterically activated by the product Ins(1,3,4,5)P4.
Function: Can phosphorylate inositol 2,4,5-triphosphate to inositol 2,4,5,6-tetraphosphate
Similarity: Belongs to the inositol phosphokinase (IPK) family
Subcellular Location: Nucleus . Cytoplasm . Note=Shuttles actively between nucleus and cytoplasm with both nuclear import and nuclear export activity.
Tissue Specificity: Highly expressed in tongue epithelium, taste papilla, heart, brain and testis. Weakly expressed in lung, liver and kidney
KEGG pathways: Calcium signaling pathway; Inositol phosphate metabolism; Inositol phosphate metabolism, PI=> PIP2 => Ins(1,4,5)P3 => Ins(1,3,4,5)P4; Metabolic pathways; Phosphatidylinositol signaling system
Reactome pathways: Inositol phosphate metabolism; Metabolism; Synthesis of IP3 and IP4 in the cytosol
GO function: ATP binding (IEA); inositol-1,4,5-trisphosphate 3-kinase activity (IEA); kinase activity (IDA)
GO component: cytoplasm (IEA); nucleus (IEA)
Domains: Inositol polyphosphate kinase